Organism: Saccharomyces cerevisiae S288C
Source: YHTP2008, clusters from affinity purification and mass spectrometry

Subunits:
- ASF1
- RAD53

Related known complex: Rad53p-Asf1p complex

Complex: High-throughput cluster 378